Verma2016 - Ca(2+) Signal Propagation Along Hepatocyte Cords (BioModels BIOMD0000000834) (part 1 of 2)

Organism: Homo sapiens; Rattus norvegicus
Publication: PMID 27076052
Annotated as: GO:0019722, GO:0051279

Verma2016 - Ca(2+) Signal Propagation Along Hepatocyte Cords
This model is described in the article:
Computational Modeling of Spatiotemporal Ca(2+) Signal Propagation Along Hepatocyte Cords.
Verma A, Makadia H, Hoek JB, Ogunnaike BA, Vadigepalli R.
IEEE Trans Biomed Eng 2016 Oct; 63(10): 2047-2055
Abstract:
The purpose of this study is to model the dynamics of lobular Ca(2+) wave propagation induced by an extracellular stimulus, and to analyze the effect of spatially systematic variations in cell-intrinsic signaling parameters on sinusoidal Ca(2+) response.We developed a computational model of lobular scale Ca(2+) signaling that accounts for receptor- mediated initiation of cell-intrinsic Ca(2+) signal in hepatocytes and its propagation to neighboring hepatocytes through gap junction-mediated molecular exchange.Analysis of the simulations showed that a pericentral-to-periportal spatial gradient in hormone sensitivity and/or rates of IP3 synthesis underlies the Ca(2+) wave propagation. We simulated specific cases corresponding to localized disruptions in the graded pattern of these parameters along a hepatic sinusoid. Simulations incorporating locally altered parameters exhibited Ca(2+) waves that do not propagate throughout the hepatic plate. Increased gap junction coupling restored normal Ca(2+) wave propagation when hepatocytes with low Ca(2+) signaling ability were localized in the midlobular or the pericentral region.Multiple spatial patterns in intracellular signaling parameters can lead to Ca(2+) wave propagation that is consistent with the experimentally observed spatial patterns of Ca(2+) dynamics. Based on simulations and analysis, we predict that increased gap junction-mediated intercellular coupling can induce robust Ca(2+) signals in otherwise poorly responsive hepatocytes, at least partly restoring the sinusoidally oriented Ca (2+) waves.Our bottom-up model of agonist-evoked spatial Ca(2+) patterns can be integrated with detailed descriptions of liver histology to study Ca(2+) regulation at the tissue level.

Compartments: cytosol5 (size 1); store5 (size 1); cytosol4 (size 1); cytosol1 (size 1); cytosol6 (size 1); store6 (size 1); store1 (size 1); store3 (size 1); cytosol3 (size 1); cytosol7 (size 1); store7 (size 1); cytosol8 (size 1); store8 (size 1); cytosol2 (size 1); store2 (size 1); cytosol9 (size 1); store9 (size 1); cytosol10 (size 1); store10 (size 1); cytosol11 (size 1); store11 (size 1); cytosol13 (size 1); store13 (size 1); cytosol14 (size 1); store14 (size 1); cytosol15 (size 1); store15 (size 1); store4 (size 1); cytosol12 (size 1); store12 (size 1)

Species
- cytosolic Ca2+_CaI_1 [cytosol1]: symbol CaI_1; initial 0.2; KEGG C00076
- total IP3R_g_1 [cytosol1]: symbol g_1; initial 0.25; UniProt P29995 Itpr2
- cytosolic IP3_IP3_1 [cytosol1]: symbol IP3_1; initial 0.1; KEGG C01245
- total receptor levels _r_1 [cytosol1]: symbol r_1; initial 0.5; UniProt P30560 Avpr1a
- total intracellular store Ca2+ content_CaT_1 [store1]: symbol CaT_1; initial 500; KEGG C00076; Ensembl NewID
- total IP3R_g_2 [cytosol2]: symbol g_2; initial 0.25
- total receptor levels _r_2 [cytosol2]: symbol r_2; initial 0.5
- cytosolic Ca2+_CaI_2 [cytosol2]: symbol CaI_2; initial 0.2
- cytosolic IP3_IP3_2 [cytosol2]: symbol IP3_2; initial 0.1
- total intracellular store Ca2+ content_CaT_2 [store2]: symbol CaT_2; initial 500
- cytosolic Ca2+_CaI_3 [cytosol3]: symbol CaI_3; initial 0.2
- cytosolic IP3_IP3_3 [cytosol3]: symbol IP3_3; initial 0.1
- total IP3R_g_3 [cytosol3]: symbol g_3; initial 0.25
- total receptor levels _r_3 [cytosol3]: symbol r_3; initial 0.5
- total intracellular store Ca2+ content_CaT_3 [store3]: symbol CaT_3; initial 500
- cytosolic Ca2+_CaI_4 [cytosol4]: symbol CaI_4; initial 0.2
- cytosolic IP3_IP3_4 [cytosol4]: symbol IP3_4; initial 0.1
- total receptor levels _r_4 [cytosol4]: symbol r_4; initial 0.5
- total IP3R_g_4 [cytosol4]: symbol g_4; initial 0.25
- total intracellular store Ca2+ content_CaT_4 [store4]: symbol CaT_4; initial 500
- total receptor levels _r_5 [cytosol5]: symbol r_5; initial 0.5
- cytosolic IP3_IP3_5 [cytosol5]: symbol IP3_5; initial 0.1
- total IP3R_g_5 [cytosol5]: symbol g_5; initial 0.25
- cytosolic Ca2+_CaI_5 [cytosol5]: symbol CaI_5; initial 0.2
- total intracellular store Ca2+ content_CaT_5 [store5]: symbol CaT_5; initial 500
- cytosolic Ca2+_CaI_6 [cytosol6]: symbol CaI_6; initial 0.2
- total IP3R_g_6 [cytosol6]: symbol g_6; initial 0.25
- total receptor levels _r_6 [cytosol6]: symbol r_6; initial 0.5
- cytosolic IP3_IP3_6 [cytosol6]: symbol IP3_6; initial 0.1
- total intracellular store Ca2+ content_CaT_6 [store6]: symbol CaT_6; initial 500
- cytosolic Ca2+_CaI_7 [cytosol7]: symbol CaI_7; initial 0.2
- total IP3R_g_7 [cytosol7]: symbol g_7; initial 0.25
- total receptor levels_ r_7 [cytosol7]: symbol r_7; initial 0.5
- cytosolic IP3_IP3_7 [cytosol7]: symbol IP3_7; initial 0.1
- total intracellular store Ca2+ content_CaT_7 [store7]: symbol CaT_7; initial 500
- total receptor levels _r_8 [cytosol8]: symbol r_8; initial 0.5
- cytosolic IP3_IP3_8 [cytosol8]: symbol IP3_8; initial 0.1
- total IP3R_g_8 [cytosol8]: symbol g_8; initial 0.25
- cytosolic Ca2+_CaI_8 [cytosol8]: symbol CaI_8; initial 0.2
- total intracellular store Ca2+ content_CaT_8 [store8]: symbol CaT_8; initial 500
- cytosolic IP3_IP3_9 [cytosol9]: symbol IP3_9; initial 0.1
- cytosolic Ca2+_CaI_9 [cytosol9]: symbol CaI_9; initial 0.2
- total receptor levels _r_9 [cytosol9]: symbol r_9; initial 0.5
- total IP3R_g_9 [cytosol9]: symbol g_9; initial 0.25
- total intracellular store Ca2+ content_CaT_9 [store9]: symbol CaT_9; initial 500
- total receptor levels _r_10 [cytosol10]: symbol r_10; initial 0.5
- cytosolic IP3_IP3_10 [cytosol10]: symbol IP3_10; initial 0.1
- total IP3R_g_10 [cytosol10]: symbol g_10; initial 0.25
- cytosolic Ca2+_CaI_10 [cytosol10]: symbol CaI_10; initial 0.2
- total intracellular store Ca2+ content_CaT_10 [store10]: symbol CaT_10; initial 500
- cytosolic IP3_IP3_11 [cytosol11]: symbol IP3_11; initial 0.1
- total IP3R_g_11 [cytosol11]: symbol g_11; initial 0.25
- cytosolic Ca2+_CaI_11 [cytosol11]: symbol CaI_11; initial 0.2
- total receptor levels _r_11 [cytosol11]: symbol r_11; initial 0.5
- cytosolic IP3_IP3_12 [cytosol12]: symbol IP3_12; initial 0.1
- total IP3R_g_12 [cytosol12]: symbol g_12; initial 0.25
- cytosolic Ca2+_CaI_12 [cytosol12]: symbol CaI_12; initial 0.2
- total receptor levels _r_12 [cytosol12]: symbol r_12; initial 0.5
- cytosolic IP3_IP3_13 [cytosol13]: symbol IP3_13; initial 0.1
- total IP3R_g_13 [cytosol13]: symbol g_13; initial 0.25
- cytosolic Ca2+_CaI_13 [cytosol13]: symbol CaI_13; initial 0.2
- total receptor levels _r_13 [cytosol13]: symbol r_13; initial 0.5
- cytosolic IP3_IP3_14 [cytosol14]: symbol IP3_14; initial 0.1
- total IP3R_g_14 [cytosol14]: symbol g_14; initial 0.25
- cytosolic Ca2+_CaI_14 [cytosol14]: symbol CaI_14; initial 0.2
- total receptor levels _r_14 [cytosol14]: symbol r_14; initial 0.5
- cytosolic IP3_IP3_15 [cytosol15]: symbol IP3_15; initial 0.1
- total IP3R_g_15 [cytosol15]: symbol g_15; initial 0.25
- cytosolic Ca2+_CaI_15 [cytosol15]: symbol CaI_15; initial 0.2
- total receptor levels _r_15 [cytosol15]: symbol r_15; initial 0.5
- total intracellular store Ca2+ content_CaT_11 [store11]: symbol CaT_11; initial 500
- total intracellular store Ca2+ content_CaT_12 [store12]: symbol CaT_12; initial 500
- total intracellular store Ca2+ content_CaT_13 [store13]: symbol CaT_13; initial 500
- total intracellular store Ca2+ content_CaT_14 [store14]: symbol CaT_14; initial 500
- total intracellular store Ca2+ content_CaT_15 [store15]: symbol CaT_15; initial 500

Reactions
1. r0: (nothing) => cytosolic IP3_IP3_1 [cytosol1]
   modifiers: cytosolic Ca2+_CaI_1 [cytosol1] (raises the rate), total receptor levels _r_1 [cytosol1] (raises the rate)
   rate = cytosol1 * function_4_r0(CaI_1, H, k3, k_ip31, kcat, r_1)
   with k_ip31 = 0.785714
2. r1: total receptor levels _r_1 [cytosol1] => (nothing)
   rate = cytosol1 * function_4_r1(H, k_HR, k_d, k_r1, r_1)
3. r3: total intracellular store Ca2+ content_CaT_1 [store1] <=> cytosolic Ca2+_CaI_1 [cytosol1]
   modifiers: cytosolic IP3_IP3_1 [cytosol1] (raises the rate), total IP3R_g_1 [cytosol1] (lowers the rate)
   rate = function_4_r3(A, CaI_1, CaT_1, IP3_1, L, g_1, k1, store1)
4. r4: cytosolic IP3_IP3_1 [cytosol1] => (nothing)
   rate = cytosol1 * function_4_r4(D, IP3_1)
5. r5: cytosolic Ca2+_CaI_1 [cytosol1] <=> total intracellular store Ca2+ content_CaT_1 [store1]
   rate = function_4_r5(B, CaI_1, cytosol1, k2)
6. r6: (nothing) => total IP3R_g_1 [cytosol1]
   modifier: cytosolic Ca2+_CaI_1 [cytosol1] (raises the rate)
   rate = cytosol1 * function_4_r6(CaI_1, E, g_1)
7. r7: total IP3R_g_1 [cytosol1] => (nothing)
   modifier: cytosolic Ca2+_CaI_1 [cytosol1]
   rate = cytosol1 * Constant_flux__reversible(F)
8. r2: (nothing) => total receptor levels _r_1 [cytosol1]
   rate = cytosol1 * Constant_flux__reversible(k_r1)
9. r8: (nothing) => cytosolic IP3_IP3_2 [cytosol2]
   modifiers: cytosolic Ca2+_CaI_2 [cytosol2] (raises the rate), total receptor levels _r_2 [cytosol2] (raises the rate)
   rate = cytosol2 * function_4_r8(CaI_2, H, k3, k_ip32, kcat, r_2)
   with k_ip32 = 0.885714
10. r10: total IP3R_g_2 [cytosol2] => (nothing)
   modifier: cytosolic Ca2+_CaI_2 [cytosol2]
   rate = cytosol2 * Constant_flux__reversible(F)
11. r11: (nothing) => total receptor levels _r_2 [cytosol2]
   rate = cytosol2 * Constant_flux__reversible(k_r2)
12. r12: total receptor levels _r_2 [cytosol2] => (nothing)
   rate = cytosol2 * function_4_r12(H, k_HR, k_d, k_r2, r_2)
13. r13: (nothing) => total IP3R_g_2 [cytosol2]
   modifier: cytosolic Ca2+_CaI_2 [cytosol2] (raises the rate)
   rate = cytosol2 * function_4_r13(CaI_2, E, g_2)
14. r14: cytosolic IP3_IP3_2 [cytosol2] => (nothing)
   rate = cytosol2 * function_4_r14(D, IP3_2)
15. r9: total intracellular store Ca2+ content_CaT_2 [store2] <=> cytosolic Ca2+_CaI_2 [cytosol2]
   modifiers: total IP3R_g_2 [cytosol2] (lowers the rate), cytosolic IP3_IP3_2 [cytosol2] (raises the rate)
   rate = function_4_r9(A, CaI_2, CaT_2, IP3_2, L, g_2, k1, store2)
16. r15: cytosolic Ca2+_CaI_2 [cytosol2] <=> total intracellular store Ca2+ content_CaT_2 [store2]
   rate = function_4_r15(B, CaI_2, cytosol2, k2)
17. r16: cytosolic IP3_IP3_1 [cytosol1] <=> cytosolic IP3_IP3_2 [cytosol2]
   rate = function_4_r16(G, IP3_1, IP3_2, cytosol1)
18. r18: (nothing) => cytosolic IP3_IP3_3 [cytosol3]
   modifiers: cytosolic Ca2+_CaI_3 [cytosol3] (raises the rate), total receptor levels _r_3 [cytosol3] (raises the rate)
   rate = cytosol3 * function_4_r18(CaI_3, H, k3, k_ip33, kcat, r_3)
   with k_ip33 = 0.757143
19. r20: (nothing) => total receptor levels _r_3 [cytosol3]
   rate = cytosol3 * Constant_flux__reversible(k_r3)
20. r21: total receptor levels _r_3 [cytosol3] => (nothing)
   rate = cytosol3 * function_4_r21(H, k_HR, k_d, k_r3, r_3)
21. r22: total IP3R_g_3 [cytosol3] => (nothing)
   modifier: cytosolic Ca2+_CaI_3 [cytosol3]
   rate = cytosol3 * Constant_flux__reversible(F)
22. r23: cytosolic IP3_IP3_3 [cytosol3] => (nothing)
   rate = cytosol3 * function_4_r23(D, IP3_3)
23. r25: (nothing) => total IP3R_g_3 [cytosol3]
   modifier: cytosolic Ca2+_CaI_3 [cytosol3] (raises the rate)
   rate = cytosol3 * function_4_r25(CaI_3, E, g_3)
24. r19: total intracellular store Ca2+ content_CaT_3 [store3] <=> cytosolic Ca2+_CaI_3 [cytosol3]
   modifiers: total IP3R_g_3 [cytosol3] (lowers the rate), cytosolic IP3_IP3_3 [cytosol3] (raises the rate)
   rate = function_4_r19(A, CaI_3, CaT_3, IP3_3, L, g_3, k1, store3)
25. r24: cytosolic Ca2+_CaI_3 [cytosol3] <=> total intracellular store Ca2+ content_CaT_3 [store3]
   rate = function_4_r24(B, CaI_3, cytosol3, k2)
26. r27: cytosolic IP3_IP3_3 [cytosol3] <=> cytosolic IP3_IP3_2 [cytosol2]
   rate = function_4_r27(G, IP3_2, IP3_3, cytosol3)
27. r28: total receptor levels _r_4 [cytosol4] => (nothing)
   rate = cytosol4 * function_4_r28(H, k_HR, k_d, k_r4, r_4)
28. r29: (nothing) => cytosolic IP3_IP3_4 [cytosol4]
   modifiers: cytosolic Ca2+_CaI_4 [cytosol4] (raises the rate), total receptor levels _r_4 [cytosol4] (raises the rate)
   rate = cytosol4 * function_4_r29(CaI_4, H, k3, k_ip34, kcat, r_4)
   with k_ip34 = 0.857143
29. r30: cytosolic IP3_IP3_4 [cytosol4] => (nothing)
   rate = cytosol4 * function_4_r30(D, IP3_4)
30. r31: total IP3R_g_4 [cytosol4] => (nothing)
   modifier: cytosolic Ca2+_CaI_4 [cytosol4]
   rate = cytosol4 * Constant_flux__reversible(F)
31. r32: (nothing) => total receptor levels _r_4 [cytosol4]
   rate = cytosol4 * Constant_flux__reversible(k_r4)
32. r33: (nothing) => total IP3R_g_4 [cytosol4]
   modifier: cytosolic Ca2+_CaI_4 [cytosol4] (raises the rate)
   rate = cytosol4 * function_4_r33(CaI_4, E, g_4)
33. r34: total intracellular store Ca2+ content_CaT_4 [store4] <=> cytosolic Ca2+_CaI_4 [cytosol4]
   modifiers: total IP3R_g_4 [cytosol4] (lowers the rate), cytosolic IP3_IP3_4 [cytosol4] (raises the rate)
   rate = function_4_r34(A, CaI_4, CaT_4, IP3_4, L, g_4, k1, store4)
34. r35: cytosolic Ca2+_CaI_4 [cytosol4] <=> total intracellular store Ca2+ content_CaT_4 [store4]
   rate = function_4_r35(B, CaI_4, cytosol4, k2)
35. r37: cytosolic IP3_IP3_4 [cytosol4] <=> cytosolic IP3_IP3_3 [cytosol3]
   rate = function_4_r37(G, IP3_3, IP3_4, cytosol4)
36. r38: total receptor levels _r_5 [cytosol5] => (nothing)
   rate = cytosol5 * function_4_r38(H, k_HR, k_d, k_r5, r_5)
37. r39: (nothing) => total IP3R_g_5 [cytosol5]
   modifier: cytosolic Ca2+_CaI_5 [cytosol5] (raises the rate)
   rate = cytosol5 * function_4_r39(CaI_5, E, g_5)
38. r41: total IP3R_g_5 [cytosol5] => (nothing)
   modifier: cytosolic Ca2+_CaI_5 [cytosol5]
   rate = cytosol5 * Constant_flux__reversible(F)
39. r42: (nothing) => cytosolic IP3_IP3_5 [cytosol5]
   modifiers: cytosolic Ca2+_CaI_5 [cytosol5] (raises the rate), total receptor levels _r_5 [cytosol5] (raises the rate)
   rate = cytosol5 * function_4_r42(CaI_5, H, k3, k_ip35, kcat, r_5)
   with k_ip35 = 0.842857
40. r43: cytosolic IP3_IP3_5 [cytosol5] => (nothing)
   rate = cytosol5 * function_4_r43(D, IP3_5)
41. r44: (nothing) => total receptor levels _r_5 [cytosol5]
   rate = cytosol5 * Constant_flux__reversible(k_r5)
42. r40: total intracellular store Ca2+ content_CaT_5 [store5] <=> cytosolic Ca2+_CaI_5 [cytosol5]
   modifiers: total IP3R_g_5 [cytosol5] (lowers the rate), cytosolic IP3_IP3_5 [cytosol5] (raises the rate)
   rate = function_4_r40(A, CaI_5, CaT_5, IP3_5, L, g_5, k1, store5)
43. r45: cytosolic Ca2+_CaI_5 [cytosol5] <=> total intracellular store Ca2+ content_CaT_5 [store5]
   rate = function_4_r45(B, CaI_5, cytosol5, k2)
44. r47: cytosolic IP3_IP3_5 [cytosol5] <=> cytosolic IP3_IP3_4 [cytosol4]
   rate = function_4_r47(G, IP3_4, IP3_5, cytosol5)
45. r49: total IP3R_g_6 [cytosol6] => (nothing)
   modifier: cytosolic Ca2+_CaI_6 [cytosol6]
   rate = cytosol6 * Constant_flux__reversible(F)
46. r51: (nothing) => total IP3R_g_6 [cytosol6]
   modifier: cytosolic Ca2+_CaI_6 [cytosol6] (raises the rate)
   rate = cytosol6 * function_4_r51(CaI_6, E, g_6)
47. r52: (nothing) => total receptor levels _r_6 [cytosol6]
   rate = cytosol6 * Constant_flux__reversible(k_r6)
48. r53: total receptor levels _r_6 [cytosol6] => (nothing)
   rate = cytosol6 * function_4_r53(H, k_HR, k_d, k_r6, r_6)
49. r54: cytosolic IP3_IP3_6 [cytosol6] => (nothing)
   rate = cytosol6 * function_4_r54(D, IP3_6)
50. r55: (nothing) => cytosolic IP3_IP3_6 [cytosol6]
   modifiers: cytosolic Ca2+_CaI_6 [cytosol6] (raises the rate), total receptor levels _r_6 [cytosol6] (raises the rate)
   rate = cytosol6 * function_4_r55(CaI_6, H, k3, k_ip36, kcat, r_6)
   with k_ip36 = 0.814286
51. r48: cytosolic Ca2+_CaI_6 [cytosol6] <=> total intracellular store Ca2+ content_CaT_6 [store6]
   rate = function_4_r48(B, CaI_6, cytosol6, k2)
52. r50: total intracellular store Ca2+ content_CaT_6 [store6] <=> cytosolic Ca2+_CaI_6 [cytosol6]
   modifiers: cytosolic IP3_IP3_6 [cytosol6] (raises the rate), total IP3R_g_6 [cytosol6] (lowers the rate)
   rate = function_4_r50(A, CaI_6, CaT_6, IP3_6, L, g_6, k1, store6)
53. r57: cytosolic IP3_IP3_6 [cytosol6] <=> cytosolic IP3_IP3_5 [cytosol5]
   rate = function_4_r57(G, IP3_5, IP3_6, cytosol6)
54. r58: (nothing) => total IP3R_g_7 [cytosol7]
   modifier: cytosolic Ca2+_CaI_7 [cytosol7] (raises the rate)
   rate = cytosol7 * function_4_r58(CaI_7, E, g_7)
55. r59: (nothing) => total receptor levels_ r_7 [cytosol7]
   rate = cytosol7 * Constant_flux__reversible(k_r7)
56. r60: (nothing) => cytosolic IP3_IP3_7 [cytosol7]
   modifiers: cytosolic Ca2+_CaI_7 [cytosol7] (raises the rate), total receptor levels_ r_7 [cytosol7] (raises the rate)
   rate = cytosol7 * function_4_r60(CaI_7, H, k3, k_ip37, kcat, r_7)
   with k_ip37 = 0.742857
57. r62: cytosolic IP3_IP3_7 [cytosol7] => (nothing)
   rate = cytosol7 * function_4_r62(D, IP3_7)
58. r63: total receptor levels_ r_7 [cytosol7] => (nothing)
   rate = cytosol7 * function_4_r63(H, k_HR, k_d, k_r7, r_7)
59. r65: total IP3R_g_7 [cytosol7] => (nothing)
   modifier: cytosolic Ca2+_CaI_7 [cytosol7]
   rate = cytosol7 * Constant_flux__reversible(F)
60. r61: total intracellular store Ca2+ content_CaT_7 [store7] <=> cytosolic Ca2+_CaI_7 [cytosol7]
   modifiers: total IP3R_g_7 [cytosol7] (lowers the rate), cytosolic IP3_IP3_7 [cytosol7] (raises the rate)
   rate = function_4_r61(A, CaI_7, CaT_7, IP3_7, L, g_7, k1, store7)
61. r64: cytosolic Ca2+_CaI_7 [cytosol7] <=> total intracellular store Ca2+ content_CaT_7 [store7]
   rate = function_4_r64(B, CaI_7, cytosol7, k2)
62. r67: cytosolic IP3_IP3_7 [cytosol7] <=> cytosolic IP3_IP3_6 [cytosol6]
   rate = function_4_r67(G, IP3_6, IP3_7, cytosol7)
63. r68: cytosolic IP3_IP3_8 [cytosol8] => (nothing)
   rate = cytosol8 * function_4_r68(D, IP3_8)
64. r69: total IP3R_g_8 [cytosol8] => (nothing)
   modifier: cytosolic Ca2+_CaI_8 [cytosol8]
   rate = cytosol8 * Constant_flux__reversible(F)
65. r70: (nothing) => total IP3R_g_8 [cytosol8]
   modifier: cytosolic Ca2+_CaI_8 [cytosol8] (raises the rate)
   rate = cytosol8 * function_4_r70(CaI_8, E, g_8)
66. r71: total receptor levels _r_8 [cytosol8] => (nothing)
   rate = cytosol8 * function_4_r71(H, k_HR, k_d, k_r8, r_8)
67. r73: (nothing) => cytosolic IP3_IP3_8 [cytosol8]
   modifiers: cytosolic Ca2+_CaI_8 [cytosol8] (raises the rate), total receptor levels _r_8 [cytosol8] (raises the rate)
   rate = cytosol8 * function_4_r73(CaI_8, H, k3, k_ip38, kcat, r_8)
   with k_ip38 = 0.828571
68. r74: (nothing) => total receptor levels _r_8 [cytosol8]
   rate = cytosol8 * Constant_flux__reversible(k_r8)
69. r72: total intracellular store Ca2+ content_CaT_8 [store8] <=> cytosolic Ca2+_CaI_8 [cytosol8]
   modifiers: total IP3R_g_8 [cytosol8] (lowers the rate), cytosolic IP3_IP3_8 [cytosol8] (raises the rate)
   rate = function_4_r72(A, CaI_8, CaT_8, IP3_8, L, g_8, k1, store8)
70. r75: cytosolic Ca2+_CaI_8 [cytosol8] <=> total intracellular store Ca2+ content_CaT_8 [store8]
   rate = function_4_r75(B, CaI_8, cytosol8, k2)
71. r77: cytosolic IP3_IP3_8 [cytosol8] <=> cytosolic IP3_IP3_7 [cytosol7]
   rate = function_4_r77(G, IP3_7, IP3_8, cytosol8)
72. r78: (nothing) => total IP3R_g_9 [cytosol9]
   modifier: cytosolic Ca2+_CaI_9 [cytosol9] (raises the rate)
   rate = cytosol9 * function_4_r78(CaI_9, E, g_9)
73. r79: total IP3R_g_9 [cytosol9] => (nothing)
   modifier: cytosolic Ca2+_CaI_9 [cytosol9]
   rate = cytosol9 * Constant_flux__reversible(F)
74. r80: (nothing) => total receptor levels _r_9 [cytosol9]
   rate = cytosol9 * Constant_flux__reversible(k_r9)
75. r81: (nothing) => cytosolic IP3_IP3_9 [cytosol9]
   modifiers: cytosolic Ca2+_CaI_9 [cytosol9] (raises the rate), total receptor levels _r_9 [cytosol9] (raises the rate)
   rate = cytosol9 * function_4_r81(CaI_9, H, k3, k_ip39, kcat, r_9)
   with k_ip39 = 0.771429
76. r82: total receptor levels _r_9 [cytosol9] => (nothing)
   rate = cytosol9 * function_4_r82(H, k_HR, k_d, k_r9, r_9)
77. r83: cytosolic IP3_IP3_9 [cytosol9] => (nothing)
   rate = cytosol9 * function_4_r83(D, IP3_9)
78. r84: total intracellular store Ca2+ content_CaT_9 [store9] <=> cytosolic Ca2+_CaI_9 [cytosol9]
   modifiers: total IP3R_g_9 [cytosol9] (lowers the rate), cytosolic IP3_IP3_9 [cytosol9] (raises the rate)
   rate = function_4_r84(A, CaI_9, CaT_9, IP3_9, L, g_9, k1, store9)
79. r85: cytosolic Ca2+_CaI_9 [cytosol9] <=> total intracellular store Ca2+ content_CaT_9 [store9]
   rate = function_4_r85(B, CaI_9, cytosol9, k2)
80. r87: cytosolic IP3_IP3_9 [cytosol9] <=> cytosolic IP3_IP3_8 [cytosol8]
   rate = function_4_r87(G, IP3_8, IP3_9, cytosol9)
81. r88: (nothing) => total receptor levels _r_10 [cytosol10]
   rate = cytosol10 * Constant_flux__reversible(k_r10)
82. r89: (nothing) => cytosolic IP3_IP3_10 [cytosol10]
   modifiers: cytosolic Ca2+_CaI_10 [cytosol10] (raises the rate), total receptor levels _r_10 [cytosol10] (raises the rate)
   rate = cytosol10 * function_4_r89(CaI_10, H, k3, k_ip310, kcat, r_10)
   with k_ip310 = 0.728571